1-(9Z-octadecenoyl)-sn-glycero-3-phosphoethanolamine + hexadecanoyl-CoA = 1-(9Z-octadecenoyl)-2-hexadecanoyl-sn-glycero-3-phosphoethanolamine + CoA
Rhea reaction RHEA:42236

Left side:
- 1-(9Z-octadecenoyl)-sn-glycero-3-phosphoethanolamine [1-oleoyl-sn-glycero-3-phosphoethanolamine zwitterion]: CHEBI:74971; formula C23H46NO7P, charge 0; SMILES CCCCCCCC/C=C\CCCCCCCC(=O)OC[C@@H](O)COP(=O)([O-])OCC[NH3+]
- hexadecanoyl-CoA [palmitoyl-CoA(4−)]: CHEBI:57379; formula C37H62N7O17P3S, charge -4; SMILES CCCCCCCCCCCCCCCC(=O)SCCNC(=O)CCNC(=O)[C@H](O)C(C)(C)COP(=O)([O-])OP(=O)([O-])OC[C@H]1O[C@@H](n2cnc3c(N)ncnc32)[C@H](O)[C@@H]1OP(=O)([O-])[O-]
Right side:
- 1-(9Z-octadecenoyl)-2-hexadecanoyl-sn-glycero-3-phosphoethanolamine [1-oleoyl-2-palmitoyl-sn-glycero-3-phosphoethanolamine zwitterion]: CHEBI:78813; formula C39H76NO8P, charge 0; SMILES CCCCCCCC/C=C\CCCCCCCC(=O)OC[C@H](COP(=O)([O-])OCC[NH3+])OC(=O)CCCCCCCCCCCCCCC
- CoA [coenzyme A(4−)]: CHEBI:57287; formula C21H32N7O16P3S, charge -4; SMILES CC(C)(COP(=O)([O-])OP(=O)([O-])OC[C@H]1O[C@@H](n2cnc3c(N)ncnc32)[C@H](O)[C@@H]1OP(=O)([O-])[O-])[C@@H](O)C(=O)NCCC(=O)NCCS
Reaction SMILES (left to right): CCCCCCCC/C=C\CCCCCCCC(=O)OC[C@@H](O)COP(=O)([O-])OCC[NH3+].CCCCCCCCCCCCCCCC(=O)SCCNC(=O)CCNC(=O)[C@H](O)C(C)(C)COP(=O)([O-])OP(=O)([O-])OC[C@H]1O[C@@H](N2C=NC3=C2N=CN=C3N)[C@H](O)[C@@H]1OP(=O)([O-])[O-]>>CCCCCCCC/C=C\CCCCCCCC(=O)OC[C@H](COP(=O)([O-])OCC[NH3+])OC(=O)CCCCCCCCCCCCCCC.CC(C)(COP(=O)([O-])OP(=O)([O-])OC[C@H]1O[C@@H](N2C=NC3=C2N=CN=C3N)[C@H](O)[C@@H]1OP(=O)([O-])[O-])[C@@H](O)C(=O)NCCC(=O)NCCS
Status: approved, chemically balanced.

Enzymes curated in Swiss-Prot (1 proteins, 1 organisms):
- Saccharomyces cerevisiae (strain ATCC 204508 / S288c) (Baker's yeast): ALE1, Lysophospholipid acyltransferase (Q08548; physiological direction left-to-right; experimental; PMID:17652094)

Literature: PMID:17652094
